MNXR168995: reaction in the MetaNetX namespace

Reaction: N-eicosanoylglycinate (MNXM158523) + H2O (WATER) = eicosanoate (MNXM2976) + glycine (MNXM29)
Mass and charge balanced.
Compounds:
- N-eicosanoylglycinate (MNXM158523; chebi:87391), C22H42NO3, charge -1, SMILES CCCCCCCCCCCCCCCCCCCC(=O)NCC(=O)[O-]
- H2O (WATER; mnx:WATER), H2O, charge 0, SMILES [H]O[H]
- eicosanoate (MNXM2976; chebi:32360), C20H39O2, charge -1, SMILES CCCCCCCCCCCCCCCCCCCC(=O)[O-]
- glycine (MNXM29; chebi:57305), C2H5NO2, charge 0, SMILES [NH3+]CC(=O)[O-]

The same reaction in each source database:
- Rhea 47116: eicosanoate + glycine = N-eicosanoylglycinate + H2O
